Ortholog: KICSTOR complex protein SZT2
KEGG ortholog K23298
Symbol: SZT2

## Diseases
* Early infantile epileptic encephalopathy (H00606)

## Functional classification
* KEGG Orthology (KO) > Brite Hierarchies > Protein families: genetic information processing > Membrane trafficking
* Membrane trafficking > Autophagy > Other autophagy associated proteins > KICSTOR complex

## Genes in model organisms
* Homo sapiens (human): SZT2
* Mus musculus (house mouse): Szt2
* Caenorhabditis elegans (nematode): F54B3.1
* Rattus norvegicus (rat): Szt2
* Danio rerio (zebrafish): 110439855, szt2

## References
* Peng M et al. SZT2 dictates GATOR control of mTORC1 signalling. Nature 543:433-437 (2017) PMID:28199315
